Pathway figure: Link between DNA damage and transcription, and pathway of DSB-induced transcriptional repression
Paper: Collaboration of MLLT1/ENL, Polycomb and ATM for transcription and genome integrity. Ayako Ui, et al. Nucleus. 2016;7(2):138-145. PMC4916901, Figure 1
Possible Homo sapiens genes, matched automatically to the figure's text: ATM, RNF8, RNF168, PRC1, PAFC

Caption: (A) Link between DNA damage and transcription, and pathway of DSB-induced transcriptional repression. (Left) UV damage-stalled RNA Polymerase II recruits NER proteins and induces transcription coupled repair (TCR). (Right) DSBs activate ATM and/or DNA-PKcs and promote DSB-induced transcriptional repression and DSB repair. Under the ATM-signaling, PBAF, RNF8/RNF168 and ENL/PRC1 were reportedly involved in DSB-induced transcriptional repression. (B) Models of collaboration between ENL/AF9 and PRC1 in DSB-induced transcriptional repression. I) During transcriptional activation, ENL/AF9 in SEC promotes transcriptional elongation. II) When DSB(s) is introduced near transcriptional sites, ATM phosphorylates ENL/AF9 at evolutionarily well-conserved SQ-sites. This phosphorylation of ENL/AF9 recruits PRC1 at transcription-sites through BMI1 to promote ubiquitination of H2A and transcriptional repression. Thus, ENL/AF9 in SEC would be key factors for the switch of transcriptional elongation to rapid repression, in response to cellular signaling. Dot-line indicates that it is not clear how these factors repress transcription.
